SynGO synapse annotation of Cntnap2
Organism: Rattus norvegicus
Type: Gene Ontology causal activity model
Rationale: The paper uses cultured rat neurons and immunofluorescence antibody staining for endogenous synaptic proteins, and Figure 4 shows strong colocalization of Cntnap2/Caspr2 with the inhibitory presynaptic marker GAD65 and relatively weak colocalization of Cntnap2 with the excitatory presynaptic marker vGluT1. Description in the figure legend. FIGURE 4 Distribution of Caspr2 at pre-synaptic sites of excitatory and inhibitory axons. Confocal images of hippocampal neurons at DIV14 (A,B) or DIV21 (C) that were surface labeled for Caspr2 using LE1 IgGs (red). Cells were fixed and permeabilized before double-staining for MAP2 (blue), vGLUT1 (A, green) or GAD65 (B,C, green). (A') Enlarged areas shows glutamatergic pre-synaptic sites stained for Caspr2. (B',C'-C"') Inhibitory pre-synaptic sites labeled for GAD65 (arrowheads) were intensely stained for Caspr2 at the contact with the soma (C") or dendrites (B',C"'). Note that GAD65-positive axons surrounding the soma of pyramidal neurons were heavily stained for Caspr2 (yellow arrows). (C') This enlarged area shows Caspr2 punctate immunostaining along a GAD65-positive axon apposed to a dendrite. 20/01/2021 Dnyanada: 1) The paper shows that Caspr2 colocalises with presynaptic inhibitory marker GAD65. The term "..presynaptic membrane" was chosen based on Figure 5 that shows that Caspr2 and GAD65 puncta lie in opposition of postsynaptic inhibitory synapse marker Gephyrin-GFP. 2) The term "integral component..." was chosen based on additional literature indicating a membrane localisation of the protein as well as on the transmembrane topology of the Uniprot entry: CNTP2_MOUSE (Q9CPW0).. Experimental description: Materials and Methods (Cell culture section). "Primary hippocampal cell cultures were performed from embryonic day 18-Wistar rats."

Annotated activities:
1. activity of Cntnap2 [cell-based assay, confocal microscopy, immunodetection assay, microscopy: PMID 26217189]
   occurs in: presynaptic membrane (part of glutamatergic synapse (part of hippocampal formation)) [PMID 26217189]

2. activity of Cntnap2 [cell-based assay, confocal microscopy, immunodetection assay, microscopy: PMID 26217189]
   occurs in: presynaptic membrane (part of GABA-ergic synapse (part of hippocampal formation)) [PMID 26217189]

Gene products: Cntnap2